A KEGG ortholog group

[Functional classification]
KEGG Orthology (KO) > Not Included in Pathway or Brite > Unclassified: genetic information processing > Replication and repair

Name of this ortholog: putative DNA-invertase from lambdoid prophage Rac
KEGG ortholog K14060
Symbol: pinR

[Genes in model organisms]
Escherichia coli K-12 MG1655: pinR, pinQ

[Cross-references]
COG: COG1961
